MYO7A Interactions In The Ear
Signalling map from SPIKE. Organism: Homo sapiens.
Defects in myosin VIIA, as well as in other interactors of the myosin VIIA network, are involved in Usher syndrome and in non-syndromic hearing loss. The map shows the connections between the proteins reported in the hearing system and other interactions diverged from the proteins inserted. It has been suggested that many of the proteins might function together in a common cellular network. The similarities of the clinical phenotypes within the different types of Usher syndrome may provide evidence that the mutated genes of each type might affect a common mechanism. Experimental evidence to support this notion has come from studies indicating that some of the Usher 1 proteins can interact with each other.
Genes (74): ACTA1, ADGRV1, CALM1, CALM2, CALM3, CAMK2A, CAMKK2, CDH23, CEBPB, CMKLR2, DAB2, EDN1, ESPN, GAPDH, GIPC1, GLRX, GPER1, HIF1A, MAGI1, MAP2, MAP2K1, MAP2K2, MAP2K6, MAPK14, MAPK3, MYO10, MYO15A, MYO16, MYO18A, MYO18B, MYO19, MYO1A, MYO1B, MYO1C, MYO1D, MYO1E, MYO1F, MYO1G, MYO1H, MYO3A, MYO3B, MYO5A, MYO5B, MYO5C, MYO6, MYO7A, MYO7B, MYO9A, MYO9B, MYOC, MYOCD, MYOD1, MYOG, MYOM1, MYOM2, MYOM3, MYOT, MYOZ1, MYOZ2, MYOZ3, PCDH15, PLCB2, PRKCA, PRKCB, PRKCD, PYCARD, RYR2, SHC1, TUB, USH1C, USH1G, USH2A, VEZT, WHRN

ADGRV1 activates (+) USH2A [PMID 17567809]
ADGRV1 activates (+) VEZT [PMID 17567809]
ADGRV1 activates (+) WHRN [PMID 17567809]
GLRX activates (+) ACTA1 by s-glutathionylation. Arnon coment: In this system the direction of the reaction that GLRX promote is oposite to its regular deglutatoionylation role [PMID 12556467]
GLRX inhibits (-) GAPDH by s-glutathionylation. Arnon coment: by S-glutathionylation. In this event the GLRX that is usualy an Deglutathionylation enzyme is promoting the oposite direction of the reaction. [PMID 12556467]
Calcium-Calmodulin complex activates (+) CAMKK2 by physical interaction [PMID 11395482]
CAMKK2 activates (+) 5'-AMP-activated protein kinase by phosphorylation [PMID 16054096, 17244528]
ESPN activates (+) MYO15A [PMID 16206170]
MYO15A activates (+) WHRN by physical interaction [PMID 15654330]
Glutathione inhibits (-) GAPDH by s-glutathionylation [PMID 18809573]
GAPDH inhibits (-) EDN1. mRNA stability [PMID 18809573]
MAP2K1 activates (+) MAPK3 by phosphorylation [PMID 8226933, 8626767, 10748187]
MAP2K2 activates (+) MAPK3 by phosphorylation [PMID 8226933, 11251083, 16887817]
MAPK14 inhibits (-) MAPK3 by physical interaction [PMID 11238443]
PLCB2 activates (+) Phosphatidylinositol-4,5-bisphosphate [PMID 1411571]
Phosphatidylinositol-4,5-bisphosphate activates (+) Phosphatidylinositol-3,4,5-trisphosphate [PMID 1851250, 2549071]
Phosphatidylinositol-4,5-bisphosphate activates (+) Ca_2+ [PMID 1411571]
Phosphatidylinositol-4,5-bisphosphate activates (+) Diacylglycerol [PMID 1411571]
Ca_2+ activates (+) CALM2 by physical interaction [PMID 11955428]
Ca_2+ activates (+) CALM1 by physical interaction [PMID 11955428]
Ca_2+ activates (+) CALM3 by physical interaction [PMID 11955428]
Ca_2+ activates (+) Mitochondrial outer membrane permeabilization [PMID 18624755]
Ca_2+ activates (+) RYR2 [PMID 11483514]
Ca_2+ activates (+) PRKCA [PMID 1411571]
Ca_2+ activates (+) PRKCB [PMID 1411571]
Diacylglycerol activates (+) PRKCA [PMID 1411571]
Diacylglycerol activates (+) PRKCD [PMID 1411571]
Diacylglycerol activates (+) PRKCB [PMID 1411571]
PRKCA activates (+) MAPK3 by indirect [PMID 19074803]
TUB activates (+) MAPK3 [PMID 19114066]
MAPK3 activates (+) SHC1 by phosphorylation [PMID 15930121]
MAPK3 activates (+) CEBPB by phosphorylation [PMID 19443782]
MAPK3 activates (+) HIF1A by phosphorylation [PMID 10551817]
ankle-link molecular complex (ALC) consists of WHRN, USH2A, VEZT
Calcium-Calmodulin complex consists of Ca_2+